Measured equilibrium constants and enthalpies of enzyme-catalysed reactions
L-pipecolate(aq) + NADP(aq) =D-1-piperidine-2-carboxylate(aq) + NADPH(aq)
  Srinivasan R.; Nambi P.; Biophys. Chem.; 40 81 (1991). Method: spectrophotometry. Buffer: phosphate (0.1 mol dm-3) and Tris (0.1 mol dm-3).
  - K' 0.00775, T 291.1 K, pH 9.1, rating B
  - K' 0.00585, T 297.6 K, pH 9.1, rating B
  - K' 0.0103, T 281.2 K, pH 9.1, rating B
  - K' 0.00719, T 285.3 K, pH 9.1, rating B
  - K' 0.00526, T 305 K, pH 9.1, rating B
  - K' 0.0111, T 277.8 K, pH 9.1, rating B

Thermodynamics of the reactions of 1-piperidine-2-carboxylate reductase (EC 1.5.1.21), NIST TECRDB.